MNXR123547: cis-delta21-3-hydroxyC40:1-[acyl-carrier protein] dehydratase

Reaction: a cis-delta21-3-hydroxyC40:1-[acp] = a trans-delta2-cis-delta21-C40:2-[acp] + H2O
Mass and charge balanced.
Compounds:
- a cis-delta21-3-hydroxyC40:1-[acp] (MNXM11087; metacycM:cis-delta21-3-hydroxyC40-ACPs), C54H101N3O10PS*2, charge -1, SMILES [*]N[C@@H](COP(=O)([O-])OCC(C)(C)[C@@H](O)C(=O)NCCC(=O)NCCSC(=O)C[C@H](O)CCCCCCCCCCCCCCCCCCC/C=C\CCCCCCCCCCCCCCCC)C([*])=O
- a trans-delta2-cis-delta21-C40:2-[acp] (MNXM13126; metacycM:trans-D2-cis-D21-C40-ACPs), C54H99N3O9PS*2, charge -1, SMILES [*]N[C@@H](COP(=O)([O-])OCC(C)(C)[C@@H](O)C(=O)NCCC(=O)NCCSC(=O)/C=C/CCCCCCCCCCCCCCCCCCC/C=C\CCCCCCCCCCCCCCCC)C([*])=O
- H2O (WATER; mnx:WATER), H2O, charge 0, SMILES [H]O[H]
EC numbers: 4.2.1.M1

The same reaction in each source database:
- MetaCyc RXN1G-355: a cis-delta21-3-hydroxyC40:1-[acp] => a trans-delta2-cis-delta21-C40:2-[acp] + H2O
- ModelSEED rxn26631 (cis-delta21-3-hydroxyC40:1-[acyl-carrier protein] dehydratase; RXN1G-355.c): a cis-delta21-3-hydroxyC40:1-[acp] = H2O + a trans-delta2-cis-delta21-C40:2-[acp]
